Kif14 (MGI:MGI:1098226)
Organism: Mus musculus
Type: Gene Ontology causal activity model

Annotated activities:
- Kif14 has PDZ domain binding [PMID 23209302]
- Kif14 acts causally upstream of or within establishment of protein localization [PMID 23209302]
- Kif14 acts causally upstream of or within regulation of cell migration [PMID 23209302]
- Kif14 acts causally upstream of or within substrate adhesion-dependent cell spreading [PMID 23209302]
- Kif14 acts causally upstream of or within negative regulation of integrin activation [PMID 23209302]
- Kif14 acts causally upstream of or within regulation of Rap protein signal transduction [PMID 23209302]
- Kif14 acts causally upstream of or within regulation of cell adhesion [PMID 23209302]
Other statements:
- Kif14 (located in microtubule) [PMID 23209302]